Type: synthetic organic

Targets:
1. L-Tryptophan hydroxylase 1 [TPH1] (inhibitor, inhibition; pKd 8.5; human)
2. L-Tryptophan hydroxylase 1 [TPH1] (inhibitor, inhibition; pIC50 7.1; human)
3. L-Tryptophan hydroxylase 2 [TPH2] (inhibitor, inhibition; pIC50 7.8; human)

Ligand: TPT-004